Parconazole hydrochloride (USAN)
KEGG drug D05367

Properties:
  Formula: C17H16Cl2N2O3. HCl
  Exact mass: 402.0305
  Mol weight: 403.68

Efficacy:
  Antifungal

Targets:
  sterol 14alpha-demethylase

Class:
  Antifungal
  DG01883  Imidazole antifungal

Classification:
  Drug groups > Antifungal > DG01883  Imidazole antifungal
  Antimicrobials > Antifungals > Ergosterol biosynthesis inhibitor > Imidazole

Comment:
  Imidazole derivative

Cross-references:
  CAS: 62973-77-7
  PubChem: 47207046
  LigandBox: D05367
  J-GLOBAL: J364.923G
